Olfr1390 (MGI:MGI:3031224)
Organism: Mus musculus
Type: Gene Ontology causal activity model

Annotated activities:
- Or2y17 acts causally upstream of or within G protein-coupled receptor signaling pathway [sequence alignment: PMID 14611657]
- Or2y17 acts causally upstream of or within sensory perception of smell [sequence alignment: PMID 14611657]
- Or2y17 has olfactory receptor activity [sequence alignment: PMID 14611657]
Other statements:
- Or2y17 (located in membrane) [sequence alignment: PMID 14611657]